Pathway figure: Cordycepin enhances the chemosensitivity of esophageal cancer cells to cisplatin by inducing the activation of AMPK and suppressing the AKT signaling pathway
Paper: Cordycepin enhances the chemosensitivity of esophageal cancer cells to cisplatin by inducing the activation of AMPK and suppressing the AKT signaling pathway. Ying Gao, et al. Cell Death Dis. 2020 Oct;11(10):866. PMC7567864, F9
Text mining of the figure suggests these Homo sapiens genes: PIK3CA, PIK3CG, PIK3R3, PIK3R4, PIK3CB, PIK3CD, PIK3R5, PIK3R6, AKT2, AKT3, AKT1, PRKAG2, PRKAA1, PRKAA2, PRKAB1, PRKAB2, PRKAG1, PRKAG3, RPS6KB1, RPS6KB2

Caption: Schematic diagram depicting a proposed model for the role and a major mechanism of co-treatment of cordycepin and cDDP inhibiting esophageal cancer cells.
